NRIP1 is activated by C-JUN/C-FOS and activates the expression of PGR, ESR1 and CCND1 in luminal A breast cancer
NRIP1 is activated by C-JUN/C-FOS and activates the expression of PGR, ESR1 and CCND1 in luminal A breast cancer. Renata Binato, et al. Sci Rep. 2021;11:21159. PMC8551324, F8

In silico analysis using MetaCore software. The pathway “PR action in breast cancer stimulation of cell growth and proliferation” was associated with differentially expressed genes related to NRIP1 silencing. Downregulated genes are marked with blue thermometer.

Automatic matches of the figure's words to Homo sapiens gene names (unchecked): ESR1, JAK2, STAT3, JAK1, ERBB2, ERBB3, HBEGF, EGFR, GRB2, HRAS, CDK2, CTNNB1, RAI1
